# L-Tryptophan hydroxylase 2
Class: enzyme
Family: Amino acid hydroxylases
Genes: human TPH2; mouse Tph2; rat Tph2

Ligands:
- Approved drug: fenfluramine (inhibitor, inhibition, selective; human)
- α-propyldopacetamide (inhibitor, inhibition, selective; human)
- 6-fluorotryptophan (inhibitor, inhibition, selective; human; PMID 6457252)
- TPT-004 (inhibitor, inhibition; pIC50 7.8; human)
- fenclonine (inhibitor, inhibition, selective; human)
- rodatristat (inhibitor, inhibition; pIC50 8.1; human; PMID 28041831)